Pathway figure: Upregulation of T Cell Receptor Signaling Pathway Components in Gestational Diabetes Mellitus Patients: Joint Analysis of mRNA and circRNA Expression Profiles
Paper: Upregulation of T Cell Receptor Signaling Pathway Components in Gestational Diabetes Mellitus Patients: Joint Analysis of mRNA and circRNA Expression Profiles. Yan-ming Chen, et al. Front Endocrinol (Lausanne). 2021;12:774608. PMC8763273, F4
Possible Homo sapiens genes, matched automatically to the figure's text: LCK, CBLB, ZAP70, NFKBIA, IL6, TNF, AGA, EIF4A3, ICAM1
Possible Mus musculus genes, matched automatically to the figure's text: Lck, Cblb, Zap70, Nfkbia, Il6, Tnf, Itpr3, Aga, Eif4a3, Icam1

Caption: Molecular mechanism of the relationship between candidate circRNAs/mRNAs and GDM. (A) CBLB can inhibit LCK and ZAP70 expression levels by ubiquitination, thus exerting negative feedback regulation on T-cell receptor activation; (B) ITPR3 can encode IP3R in response to IP3-mediated Ca2+ release and promote the activation of the T cell receptor signaling pathway; (C, E) circ-ITPR3 and circ-ICAM1 act as miRNA sponges for miR-24-3p and miR-874-3p/miR-339-5p, respectively, which induces upregulation of the downstream target genes NFKBIA and ICAM1; (D) circ-ITPR3 regulates the expression of NFKBIA by recruiting EIF4A3. (F) The adsorption of circ-ICAM1 to miR-874-3p weakens the anti-apoptotic effect of miR-874-3p, which increases the apoptosis of β cells and decreases the release of insulin.
